Organism: Homo sapiens
Type: enzyme
EC: 1.3.1.124
Location: Peroxisome
General function: Involved in oxidoreductase activity
Specific function: Auxiliary enzyme of beta-oxidation. Participates in the degradation of unsaturated fatty enoyl-CoA esters having double bonds in both even- and odd-numbered positions in peroxisome. Catalyzes the NADP-dependent reduction of 2,4-dienoyl-CoA to yield trans-3-enoyl-CoA. Has activity towards short and medium chain 2,4-dienoyl-CoAs, but also towards 2,4,7,10,13,16,19-docosaheptaenoyl-CoA, suggesting that it does not constitute a rate limiting step in the peroxisomal degradation of docosahexaenoic acid.
Domains: adh_short (PF00106)

Reactions
Trans-2,3-didehydroacyl-CoA+NADP = trans,trans-2,3,4,5-tetradehydroacyl-CoA+NADPH (experimental data)

Associated metabolites
NADP; NADPH

Pathways
Peroxisome (map04146)

Gene Ontology
Biological process: unsaturated fatty acid biosynthetic process
Cellular component: peroxisome
Function: binding; catalytic activity; oxidoreductase activity
Molecular function: nucleotide binding; 2,4-dienoyl-CoA reductase (NADPH) activity; trans-2-enoyl-CoA reductase (NADPH) activity
Process: metabolic process; oxidation reduction

References
PMID 14702039, PMID 15489334, PMID 19608861, PMID 17081983, PMID 15616553, PMID 11157797, PMID 11514237

Protein: Peroxisomal 2,4-dienoyl-CoA reductase (gene DECR2, UniProt Q9NUI1, HMDBP01044, locus 16p13.3); also called 2,4-dienoyl-CoA reductase 2, pDCR